Organism: Geobacillus kaustophilus (strain HTA426)

Sub-pathway: L-tryptophan from chorismate
Step 2 of 5: Anthranilate phosphoribosyltransferase, gene trpD (GK2203), UniProt Q5KXU8, EC 2.4.2.18
  N-(5-phospho-beta-D-ribosyl)anthranilate + diphosphate = 5-phospho-alpha-D-ribose 1-diphosphate + anthranilate [RHEA:11768]
  Cofactors: Mg(2+)
  Evidence for the pathway: by sequence model
Step 4 of 5: Indole-3-glycerol phosphate synthase, gene trpC (GK2202), UniProt Q5KXU9, EC 4.1.1.48
  1-(2-carboxyphenylamino)-1-deoxy-D-ribulose 5-phosphate + H(+) = (1S,2R)-1-C-(indol-3-yl)glycerol 3-phosphate + CO2 + H2O [RHEA:23476]
  Evidence for the pathway: by sequence model
Step 5 of 5: Tryptophan synthase alpha chain, gene trpA (GK2199), UniProt Q5KXV2, EC 4.2.1.20
  (1S,2R)-1-C-(indol-3-yl)glycerol 3-phosphate + L-serine = D-glyceraldehyde 3-phosphate + L-tryptophan + H2O [RHEA:10532]
  Evidence for the pathway: by sequence model

Pathway: L-tryptophan biosynthesis (amino-acid biosynthesis) in Geobacillus kaustophilus (strain HTA426).
